Organism: Phocaeicola vulgatus (strain ATCC 8482 / DSM 1447 / JCM 5826 / CCUG 4940 / NBRC 14291 / NCTC 11154) (Bacteroides vulgatus)

Sub-pathway: L-lactaldehyde and glycerone phosphate from L-fucose
Step 1 of 3: L-fucose isomerase, gene fucI (BVU_1373), UniProt A6L048, EC 5.3.1.25
  L-fucose = L-fuculose [RHEA:17233]
  Cofactors: Mn(2+)
  Location: Cytoplasm
  Evidence for the pathway: by sequence model

Pathway: L-fucose degradation (carbohydrate degradation) in Phocaeicola vulgatus (strain ATCC 8482 / DSM 1447 / JCM 5826 / CCUG 4940 / NBRC 14291 / NCTC 11154) (Bacteroides vulgatus).
